5S-DNA-TFIIIA-TFIIIC2-TFIIIB subcomplex

Organism: Homo sapiens

Subunits:
Transcription factor TFIIIB component B'' homolog (BDP1, UniProt A6H8Y1). General activator of RNA polymerase III transcription. Requires for transcription from all three types of polymerase III promoters. Requires for transcription of genes with internal promoter elements and with promoter elements upstream of the initiation site.
Transcription factor IIIB 90 kDa subunit (BRF1, UniProt Q92994). General activator of RNA polymerase which utilizes different TFIIIB complexes at structurally distinct promoters. The isoform 1 is involved in the transcription of tRNA, adenovirus VA1, 7SL and 5S RNA. Isoform 2 is required for transcription of the U6 promoter.
Transcription factor IIIA (GTF3A, UniProt Q92664). Interacts with the internal control region (ICR) of approximately 50 bases within the 5S RNA genes, is required for correct transcription of these genes by RNA polymerase III. Also binds the transcribed 5S RNA's. May initiate transcription of the 5S ribosomal RNA gene and maintain the stability of transcription of other genes.
General transcription factor 3C polypeptide 1 (GTF3C1, UniProt Q12789). Required for RNA polymerase III-mediated transcription. Component of TFIIIC that initiates transcription complex assembly on tRNA and is required for transcription of 5S rRNA and other stable nuclear and cytoplasmic RNAs. Binds to the box B promoter element.
General transcription factor 3C polypeptide 2 (GTF3C2, UniProt Q8WUA4). Required for RNA polymerase III-mediated transcription. Component of TFIIIC that initiates transcription complex assembly on tRNA and is required for transcription of 5S rRNA and other stable nuclear and cytoplasmic RNAs. May play a direct role in stabilizing interactions of TFIIIC2 with TFIIIC1.
General transcription factor 3C polypeptide 3 (GTF3C3, UniProt Q9Y5Q9). Involved in RNA polymerase III-mediated transcription. Integral, tightly associated component of the DNA-binding TFIIIC2 subcomplex that directly binds tRNA and virus-associated RNA promoters.
General transcription factor 3C polypeptide 4 (GTF3C4, UniProt Q9UKN8), EC 2.3.1.48. Essential for RNA polymerase III to make a number of small nuclear and cytoplasmic RNAs, including 5S RNA, tRNA, and adenovirus-associated (VA) RNA of both cellular and viral origin. Has histone acetyltransferase activity (HAT) with unique specificity for free and nucleosomal H3. May cooperate with GTF3C5 in facilitating the recruitment of TFIIIB and RNA polymerase through direct interactions with BRF1, POLR3C and POLR3F. May be localized close to the A box.
General transcription factor 3C polypeptide 5 (GTF3C5, UniProt Q9Y5Q8). Involved in RNA polymerase III-mediated transcription. Integral, tightly associated component of the DNA-binding TFIIIC2 subcomplex that directly binds tRNA and virus-associated RNA promoters.
TATA-box-binding protein (TBP, UniProt P20226). General transcription factor that functions at the core of the DNA-binding multiprotein factor TFIID. Binding of TFIID to the TATA box is the initial transcriptional step of the pre-initiation complex (PIC), playing a role in the activation of eukaryotic genes transcribed by RNA polymerase II. Component of the transcription factor SL1/TIF-IB complex, which is involved in the assembly of the PIC (preinitiation complex) during RNA polymerase I-dependent transcription. The rate of PIC formation probably is primarily dependent on the rate of association of SL1 with the rDNA promoter. SL1 is involved in stabilization of nucleolar transcription factor 1/UBTF on rDNA.